Methionine Metabolism in Escherichia coli IHE3034
Subsystem of iECOK1_1307, a genome-scale metabolic model of Escherichia coli IHE3034. It holds 14 reactions and 13 genes.

1. S-adenosylhomocysteine nucleosidase (AHCYSNS), EC 3.2.2.9
   S-Adenosyl-L-homocysteine + H2O → Adenine + S-Ribosyl-L-homocysteine  (cytosol)
   Genes: mtnN
   Rhea 17806, 17808; KEGG R00194; MetaNetX MNXR95625

2. S-ribosylhomocysteine cleavage enzyme (RHCCE), EC 4.4.1.21
   S-Ribosyl-L-homocysteine → 4,5-dihydroxy-2,3-pentanedione + L-Homocysteine  (cytosol)
   Genes: luxS
   Rhea 17754, 17753; KEGG R01291; MetaNetX MNXR104026

3. 4,5-dihydroxy-2,3-pentanedione cyclization (spontaneous) (DHPTDCs2)
   4,5-dihydroxy-2,3-pentanedione → (2R,4S)-2-methyl-2,4-dihydroxydihydrofuran-3-one  (cytosol)
   Genes: none (spontaneous)
   Rhea 35157, 35158; MetaNetX MNXR97442

4. (2R,4S)-2-methyl-2,3,3,4-tetrahydroxytetrahydrofuran synthesis (spontaneous) (MTHTHFSs)
   H2O + (2R,4S)-2-methyl-2,4-dihydroxydihydrofuran-3-one → (2R,4S)-2-methyl-2,3,3,4-tetrahydroxytetrahydrofuran  (cytosol)
   Genes: none (spontaneous)
   Rhea 35161, 35162; MetaNetX MNXR101756

5. 4,5-dihydroxy-2,3-pentanedione cyclization (spontaneous) (DHPTDCs)
   4,5-dihydroxy-2,3-pentanedione → H2O + 4-hydroxy-5-methyl-3(2H)-furanone  (cytosol)
   Genes: none (spontaneous)
   MetaNetX MNXR97441

6. Methionine synthase (METS), EC 2.1.1.13
   5-Methyltetrahydrofolate + L-Homocysteine → H+ + L-Methionine + 5,6,7,8-Tetrahydrofolate  (cytosol)
   Genes: metH or metE
   Rhea 11173, 11175; KEGG R00946; MetaNetX MNXR101481

7. Methionine oxidation (spontaneous) (METOX1s)
   Hydrogen peroxide + L-Methionine → H2O + L-Methionine Sulfoxide  (cytosol)
   Genes: none (spontaneous)
   MetaNetX MNXR101479

8. L-methionine-S-oxide reductase (METSOXR1), EC 1.8.4.14, 1.8.4.13
   L-Methionine Sulfoxide + Reduced thioredoxin → H2O + L-Methionine + Oxidized thioredoxin  (cytosol)
   Genes: (msrA and ECOK1_2926) or (msrA and trx)
   KEGG R02025; MetaNetX MNXR101484

9. Methionine oxidation 2 (spontaneous) (METOX2s)
   Hydrogen peroxide + L-Methionine → H2O + L-methionine-R-sulfoxide  (cytosol)
   Genes: none (spontaneous)
   MetaNetX MNXR138590

10. L-methionine-R-sulfoxide reductase (METSOXR2), EC 1.8.4.14
   L-methionine-R-sulfoxide + Reduced thioredoxin → H2O + L-Methionine + Oxidized thioredoxin  (cytosol)
   Genes: (msrB and ECOK1_2926) or (msrB and trx)
   KEGG R07608; MetaNetX MNXR138594

11. Methionine adenosyltransferase (METAT), EC 2.5.1.6
   ATP + H2O + L-Methionine → S-Adenosyl-L-methionine + Phosphate + Diphosphate  (cytosol)
   Genes: metK
   Rhea 21082, 21081; KEGG R00177; MetaNetX MNXR101407

12. Homoserine O-succinyltransferase (HSST), EC 2.3.1.46
   L-Homoserine + Succinyl-CoA → CoA + O-Succinyl-L-homoserine  (cytosol)
   Genes: metA
   Rhea 22010, 22011; KEGG R01777; MetaNetX MNXR100741

13. O-succinylhomoserine lyase (L-cysteine) (SHSL1), EC 2.5.1.48
   L-Cysteine + O-Succinyl-L-homoserine → L-Cystathionine + H+ + Succinate  (cytosol)
   Genes: metB
   Rhea 20398, 20399; KEGG R03260; MetaNetX MNXR104380

14. Cystathionine b-lyase (CYSTL), EC 4.4.1.8
   L-Cystathionine + H2O → L-Homocysteine + Ammonium + Pyruvate  (cytosol)
   Genes: malY or metC
   Rhea 13967, 13965; KEGG R01286; MetaNetX MNXR96469